ACOX3 (acyl-CoA oxidase 3, pristanoyl)
Signalling relations curated in SPIKE. Organism: Homo sapiens.

- Interacts with: RBM10 (IP) [PMID 16713569]; SMURF2 (Y2H) [PMID 15231748]